Reaction: 3 H2O + 3 NADP+ + Hydrogen sulfide <-> H+ + 3 NADPH + Sulfite (SABIO-RK)